Ligand: Dnajb11
Organism: Mus musculus
Protein name: DnaJ homolog subfamily B member 11

Receptors in cell-cell communication lists:
1. Prtg (Protogenin): listed by ConnectomeDB2025, LIANA mouse consensus; PMID 20335479